Curated chemical-gene interactions, Comparative Toxicogenomics Database
Organism: Rattus norvegicus

The compound results in increased expression of protein:
- Bdnf, Dlg4, Syp (PMID 22160164)

The compound affects the expression of protein:
- Ppp1r9b (PMID 22160164)

Interactions in context:
- the compound inhibits the reaction [Galactose results in increased expression of AGER protein] (PMID 34673010)
- the compound inhibits the reaction [Galactose results in increased expression of AIF1 protein] (PMID 34673010)
- the compound inhibits the reaction [Dietary Fats results in increased expression of ATF6 protein] (PMID 34081941)
- the compound inhibits the reaction [[Cadmium Chloride results in increased abundance of Cadmium] which results in increased expression of BAX protein] (PMID 37819390)
- the compound inhibits the reaction [Dietary Fats results in increased expression of BAX protein] (PMID 34081941)
- the compound inhibits the reaction [Galactose results in increased expression of BAX protein] (PMID 34673010)
- the compound inhibits the reaction [[Cadmium Chloride results in increased abundance of Cadmium] which results in decreased expression of BCL2 protein] (PMID 37819390)
- the compound inhibits the reaction [Galactose results in decreased expression of BCL2 protein] (PMID 34673010)
- the compound inhibits the reaction [Dietary Fats results in increased expression of CAPN2 protein] (PMID 34081941)
- the compound inhibits the reaction [Dietary Fats results in increased cleavage of CASP12 protein] (PMID 34081941)
- the compound inhibits the reaction [Galactose results in increased expression of CASP12 protein] (PMID 34673010)
- the compound inhibits the reaction [[Cadmium Chloride results in increased abundance of Cadmium] which results in increased expression of CASP3 protein] (PMID 37819390)
- the compound inhibits the reaction [[Cadmium Chloride results in increased abundance of Cadmium] which results in increased expression of CASP8 protein] (PMID 36356678)
- [the compound co-treated with Methotrexate] results in increased activity of CAT protein (PMID 31975554)
- the compound inhibits the reaction [Galactose results in increased expression of CDKN2A protein] (PMID 34673010)
- the compound inhibits the reaction [Methotrexate results in increased expression of CSF3 protein] (PMID 31975554)
- the compound inhibits the reaction [[Cadmium Chloride results in increased abundance of Cadmium] which results in increased expression of CYBB mRNA] (PMID 37819390)
- the compound inhibits the reaction [Galactose results in increased expression of CYBB protein] (PMID 34673010)
- the compound inhibits the reaction [Dietary Fats results in increased expression of DDIT3 protein] (PMID 34081941)
- the compound inhibits the reaction [Galactose results in increased expression of DDIT3 protein] (PMID 34673010)
- the compound inhibits the reaction [Dietary Fats results in increased phosphorylation of EIF2AK3 protein] (PMID 34081941)
- the compound inhibits the reaction [Galactose results in increased phosphorylation of EIF2AK3 protein] (PMID 34673010)
- the compound inhibits the reaction [Dietary Fats results in increased phosphorylation of EIF2S1 protein] (PMID 34081941)
- the compound inhibits the reaction [Dietary Fats results in increased phosphorylation of ERN1 protein] (PMID 34081941)
- the compound inhibits the reaction [Galactose results in increased phosphorylation of ERN1 protein] (PMID 34673010)
- the compound inhibits the reaction [[Cadmium Chloride results in increased abundance of Cadmium] which results in decreased expression of FOXO3 mRNA] (PMID 37819390)
- the compound inhibits the reaction [[Cadmium Chloride results in increased abundance of Cadmium] which results in decreased expression of GCLC mRNA] (PMID 37819390)
- the compound inhibits the reaction [Galactose results in increased expression of GFAP protein] (PMID 34673010)
- the compound inhibits the reaction [Galactose results in increased expression of GRIN1 protein] (PMID 34673010)
- the compound inhibits the reaction [Galactose results in increased expression of GRIN2B protein] (PMID 34673010)
- the compound inhibits the reaction [Dietary Fats results in increased expression of HAVCR1 protein] (PMID 34081941)
- the compound inhibits the reaction [[Cadmium Chloride results in increased abundance of Cadmium] which results in increased expression of HMGB1 protein] (PMID 36356678)
- the compound inhibits the reaction [[Cadmium Chloride results in increased abundance of Cadmium] which results in decreased activity of HMOX1 protein] (PMID 37819390)
- the compound inhibits the reaction [[Cadmium Chloride results in increased abundance of Cadmium] which results in decreased expression of HMOX1 mRNA] (PMID 37819390)
- the compound inhibits the reaction [Dietary Fats results in increased expression of HSPA5 protein] (PMID 34081941)
- the compound inhibits the reaction [Galactose results in increased expression of ITPR3 protein] (PMID 34673010)
- the compound inhibits the reaction [[Cadmium Chloride results in increased abundance of Cadmium] which results in increased expression of KEAP1 mRNA] (PMID 37819390)
- the compound inhibits the reaction [Dietary Fats results in increased expression of LCN2 protein] (PMID 34081941)
- the compound results in increased expression of and results in increased phosphorylation of MAP2 protein (PMID 22160164)
- the compound inhibits the reaction [Galactose results in decreased expression of MMP9 protein] (PMID 34673010)
- the compound inhibits the reaction [[Cadmium Chloride results in increased abundance of Cadmium] which results in increased expression of MYD88 protein] (PMID 36356678)
- the compound inhibits the reaction [[Cadmium Chloride results in increased abundance of Cadmium] which results in decreased expression of NFE2L2 mRNA] (PMID 37819390)
- the compound inhibits the reaction [Methotrexate results in increased expression of NOS2 protein] (PMID 31975554)
- the compound inhibits the reaction [Galactose results in increased expression of NOX4 protein] (PMID 34673010)
- the compound inhibits the reaction [[Cadmium Chloride results in increased abundance of Cadmium] which results in increased expression of RELA protein] (PMID 36356678)
- the compound inhibits the reaction [[Cadmium Chloride results in increased abundance of Cadmium] which results in decreased expression of SIRT1 mRNA] (PMID 37819390)
- the compound inhibits the reaction [[Cadmium Chloride results in increased abundance of Cadmium] which results in decreased expression of SIRT1 protein] (PMID 36356678)
- the compound inhibits the reaction [Dietary Fats results in decreased expression of SLC22A8 protein] (PMID 34081941)
- the compound inhibits the reaction [Methotrexate results in increased expression of SPP1 protein] (PMID 31975554)
- the compound inhibits the reaction [[Cadmium Chloride results in increased abundance of Cadmium] which results in increased expression of TLR4 protein] (PMID 36356678)
- the compound inhibits the reaction [[Cadmium Chloride results in increased abundance of Cadmium] which results in increased expression of TNNI3 protein] (PMID 36356678)
- the compound inhibits the reaction [[Cadmium Chloride results in increased abundance of Cadmium] which results in decreased expression of TXNRD1 mRNA] (PMID 37819390)

Effects on cell and tissue processes:
- the compound inhibits the reaction [Galactose results in increased apoptotic process], in CA1 Region, Hippocampal (PMID 34673010)
- the compound inhibits the reaction [Galactose results in increased apoptotic process], in CA3 Region, Hippocampal (PMID 34673010)
- the compound inhibits the reaction [Galactose results in increased apoptotic process], in Dentate Gyrus (PMID 34673010)
- the compound inhibits the reaction [[Galactose affects cellular calcium ion homeostasis] which results in increased abundance of Calcium], in Hippocampus, Neurons (PMID 34673010)
- the compound inhibits the reaction [Dietary Fats results in decreased cholesterol homeostasis], in Plasma (PMID 34081941)
- the compound inhibits the reaction [[Dietary Fats results in decreased cholesterol homeostasis] which results in increased abundance of Cholesterol], in Plasma (PMID 34081941)
- the compound inhibits the reaction [Dietary Fats results in decreased creatinine metabolic process], in Plasma (PMID 34081941)
- the compound inhibits the reaction [[Dietary Fats results in decreased creatinine metabolic process] which results in increased abundance of Creatinine], in Plasma (PMID 34081941)
- the compound inhibits the reaction [[[Cadmium Chloride results in increased abundance of Cadmium] which results in increased detection of oxidative stress] which results in decreased abundance of Glutathione], in Lung (PMID 37819390)
- the compound inhibits the reaction [[[Cadmium Chloride results in increased abundance of Cadmium] which results in increased detection of oxidative stress] which results in increased abundance of Malondialdehyde], in Lung (PMID 37819390)
- the compound inhibits the reaction [[[Cadmium Chloride results in increased abundance of Cadmium] which results in increased detection of oxidative stress] which results in increased abundance of Reactive Oxygen Species], in Lung (PMID 37819390)
- the compound inhibits the reaction [[[Cadmium Chloride results in increased abundance of Cadmium] which results in increased detection of oxidative stress] which results in increased expression of CYBB mRNA], in Lung (PMID 37819390)
- the compound inhibits the reaction [Dietary Fats results in increased glutathione metabolic process], in Kidney (PMID 34081941)
- the compound inhibits the reaction [[Dietary Fats results in increased glutathione metabolic process] which results in decreased abundance of Glutathione], in Kidney (PMID 34081941)
- the compound inhibits the reaction [[Cadmium Chloride results in increased abundance of Cadmium] which results in decreased glutathione peroxidase activity], in Lung (PMID 37819390)
- the compound inhibits the reaction [Methotrexate results in decreased glutathione peroxidase activity], in Testis (PMID 31975554)
- the compound inhibits the reaction [[Cadmium Chloride results in increased abundance of Cadmium] which results in decreased glutathione transferase activity], in Lung (PMID 37819390)
- the compound inhibits the reaction [[Galactose affects lipid catabolic process] which results in increased abundance of Malondialdehyde], in Hippocampus (PMID 34673010)
- the compound inhibits the reaction [[Methotrexate affects lipid catabolic process] which results in increased abundance of Malondialdehyde], in Testis (PMID 31975554)
- the compound inhibits the reaction [[[Cadmium Chloride results in increased abundance of Cadmium] which affects lipid oxidation] which results in increased abundance of Malondialdehyde], in Heart (PMID 36356678)
- the compound inhibits the reaction [[[Cadmium Chloride results in increased abundance of Cadmium] which affects lipid oxidation] which results in increased abundance of Malondialdehyde], in Testis (PMID 36356678)
- the compound inhibits the reaction [Dietary Fats results in increased lipid oxidation], in Kidney (PMID 34081941)
- the compound inhibits the reaction [[Dietary Fats results in increased lipid oxidation] which results in increased abundance of Malondialdehyde], in Kidney (PMID 34081941)
- the compound inhibits the reaction [Galactose results in increased microglial cell proliferation], in Hippocampus, Microglia (PMID 34673010)
- the compound inhibits the reaction [[Cadmium Chloride results in increased abundance of Cadmium] which results in increased NAD(P)H oxidase H2O2-forming activity], in Lung (PMID 37819390)
- the compound inhibits the reaction [Dietary Fats results in decreased organic anion transport], in Kidney (PMID 34081941)
- the compound inhibits the reaction [[Dietary Fats results in decreased organic anion transport] which results in decreased uptake of estrone sulfate], in Kidney (PMID 34081941)
- the compound inhibits the reaction [Dietary Fats results in increased positive regulation of JNK cascade], in Kidney (PMID 34081941)
- the compound inhibits the reaction [Dietary Fats results in increased positive regulation of response to endoplasmic reticulum stress], in Kidney (PMID 34081941)
- the compound inhibits the reaction [Dietary Fats results in increased positive regulation of response to oxidative stress], in Kidney (PMID 34081941)
- the compound inhibits the reaction [[Galactose affects reactive oxygen species metabolic process] which results in increased abundance of Reactive Oxygen Species], in Hippocampus (PMID 34673010)
- the compound inhibits the reaction [Galactose results in decreased short-term memory] (PMID 34673010)
- the compound inhibits the reaction [Methotrexate results in decreased spermatogenesis], in Seminiferous Tubules (PMID 31975554)
- the compound inhibits the reaction [[Cadmium Chloride results in increased abundance of Cadmium] which results in decreased superoxide dismutase activity], in Heart (PMID 36356678)
- the compound inhibits the reaction [[Cadmium Chloride results in increased abundance of Cadmium] which results in decreased superoxide dismutase activity], in Testis (PMID 36356678)
- the compound inhibits the reaction [[Cadmium Chloride results in increased abundance of Cadmium] which results in decreased superoxide dismutase activity], in Lung (PMID 37819390)
- the compound inhibits the reaction [Methotrexate results in decreased superoxide dismutase activity], in Testis (PMID 31975554)
- the compound inhibits the reaction [[[Cadmium Chloride results in increased abundance of Cadmium] which affects testosterone biosynthetic process] which results in decreased abundance of Testosterone], in Serum (PMID 36356678)
- [Methotrexate co-treated with the compound] affects testosterone biosynthetic process, in Serum (PMID 31975554)
- [[Methotrexate co-treated with the compound] affects testosterone biosynthetic process] which results in increased abundance of Testosterone, in Serum (PMID 31975554)

Compound: agomelatine (MeSH C084711)
